15-Hydroxy-11 alpha,9 alpha-(epoxymethano)prosta-5,13-dienoic Acid
Suncus murinus, Comparative Toxicogenomics Database, MeSH D019796

Interactions in context:
- TACR1 protein affects the susceptibility to 15-Hydroxy-11 alpha,9 alpha-(epoxymethano)prosta-5,13-dienoic Acid (PMID 14660035)
